# Ptger4
Organism: Mus musculus
Protein name: Prostaglandin E2 receptor EP4 subtype

Ligands in cell-cell communication lists:
1. Adcyap1 (Pituitary adenylate cyclase-activating polypeptide): listed by NicheNet v1; predicted
2. Adm (Pro-adrenomedullin): listed by NicheNet v1; predicted
3. Adm2 (Protein ADM2): listed by NicheNet v1; predicted
4. Avp (Vasopressin-neurophysin 2-copeptin): listed by NicheNet v1; predicted
5. Calca (Calcitonin gene-related peptide 1): listed by NicheNet v1; predicted
6. Calcb (Calcitonin gene-related peptide 2): listed by NicheNet v1; predicted
7. Cga (Glycoprotein hormones alpha chain): listed by NicheNet v1; predicted
8. Crh (Corticotropin-releasing hormone): listed by NicheNet v1; predicted
9. Fshb (Follitropin subunit beta): listed by NicheNet v1; predicted
10. Gcg (Pro-glucagon): listed by NicheNet v1; predicted
11. Ghrh (Somatoliberin): listed by NicheNet v1; predicted
12. Gip (Gastric inhibitory polypeptide): listed by NicheNet v1; predicted
13. Iapp (Islet amyloid polypeptide): listed by NicheNet v1; predicted
14. Insl3 (Insulin-like 3): listed by NicheNet v1; predicted
15. Lhb (Lutropin subunit beta): listed by NicheNet v1; predicted
16. PGE2 (made or released through Ptges): listed by CellChatDB v2; Prostaglandin signalling; non-protein signaling; PMID 34949672, 21508345
17. PGE2 (made or released through Ptges2): listed by CellChatDB v2; Prostaglandin signalling; non-protein signaling; PMID 34949672, 21508345
18. PGE2 (made or released through Ptges3): listed by CellChatDB v2; Prostaglandin signalling; non-protein signaling; PMID 34949672, 21508345
19. Pomc (Pro-opiomelanocortin): listed by NicheNet v1; predicted
20. Prostaglandin D2: listed by MEBOCOST; metabolite receptor
21. Prostaglandin E2: listed by MEBOCOST; metabolite receptor; PMID 33129574
22. Ptgs2 (Prostaglandin G/H synthase 2): listed by CellTalkDB; PMID 21311040
23. Pth (Parathyroid hormone): listed by NicheNet v1; predicted
24. Pthlh (Parathyroid hormone-related protein): listed by NicheNet v1; predicted
25. Rln1 (Prorelaxin 1): listed by NicheNet v1; predicted
26. Rln3 (Relaxin-3): listed by NicheNet v1; predicted
27. Sct (Secretin): listed by NicheNet v1; predicted
28. Spp1 (Osteopontin): listed by LIANA mouse consensus
29. Tshb (Thyrotropin subunit beta): listed by NicheNet v1; predicted
30. Vip (VIP peptides): listed by NicheNet v1; predicted